DPP4
Type: protein
Organism: Homo sapiens
Identifier: P27487
Protein name: Dipeptidyl peptidase 4

Curated causal relations that act on it:
- GPC3 (Glypican-3) down-regulates DPP4 by binding.
  Evidence (PMID 17549790; Homo sapiens): The interaction occurred with both the glycosylated and unglycosylated forms of gpc3 and led to the inhibition of cd26 peptidase activity.
- Sitagliptin phosphate monohydrate (chemical) down-regulates DPP4 by chemical inhibition.
  Evidence (Other; Homo sapiens; Selleck)
- alogliptin (chemical) down-regulates the activity of DPP4 by chemical inhibition.
  Evidence (PMID 22475866; in vitro): Novel pyrrolopyrimidine analogues as potent dipeptidyl peptidase IV inhibitors based on pharmacokinetic property-driven optimization.
- linagliptin (chemical) down-regulates the activity of DPP4 by chemical inhibition.
  Evidence (PMID 18052023; Homo sapiens): Herein, we report the discovery of the novel, potent, and selective DPP-4 inhibitor 1 (BI 1356)9 originating from the class of xanthines (Chart 1)
- saxagliptin (chemical) down-regulates the activity of DPP4 by chemical inhibition.
  Evidence (PMID 19149538; Homo sapiens): Various classes of structurally different DPP IV inhibitors are currently being explored and few of them such as Sitagliptin and Vildagliptin were successfully launched.
- sitagliptin (chemical) down-regulates the activity of DPP4 by chemical inhibition.
  Evidence (PMID 20927248; Homo sapiens): Sitagliptin is a competitive, reversible, fast and tight binding DPP-IV inhibitor
- vildagliptin (chemical) down-regulates the activity of DPP4 by chemical inhibition.
  Evidence (PMID 19149538; Homo sapiens): Various classes of structurally different DPP IV inhibitors are currently being explored and few of them such as Sitagliptin and Vildagliptin were successfully launched.